Organism: Homo sapiens
Source: OmniPath curated transcription factor targets

Targets, with the resources that list them (1):
- CDKN2A (cyclin dependent kinase inhibitor 2A): CollecTRI, DoRothEA, HTRI, HTRIdb; PMID 19340300

Transcription factor: ZNF417 (zinc finger protein 417)
